# bile acid-CoA:amino acid N-acyltransferase
EC 2.3.1.65
Class: Transferases > Acyltransferases > Transferring groups other than aminoacyl groups
Systematic name: choloyl-CoA:glycine N-choloyltransferase
Also called: glycine---taurine N-acyltransferase; amino acid N-choloyltransferase; BAT; glycine N-choloyltransferase; BACAT; cholyl-CoA glycine-taurine N-acyltransferase; cholyl-CoA:taurine N-acyltransferase

[Reaction]
  choloyl-CoA + glycine = CoA + glycocholate

[Reactions in KEGG]
  Choloyl-CoA + Taurine <=> CoA + Taurocholate (R03720)
  Chenodeoxycholoyl-CoA + Glycine <=> Glycochenodeoxycholate + CoA (R08744)
  Chenodeoxycholoyl-CoA + Taurine <=> Taurochenodeoxycholate + CoA (R08745)
  Choloyl-CoA + Glycine <=> CoA + Glycocholate (R03718)

[Substrates]
  choloyl-CoA; glycine

[Products]
  CoA; glycocholate

[Pathways]
  Primary bile acid biosynthesis (map00120)
  Taurine and hypotaurine metabolism (map00430)
  Metabolic pathways (map01100)

[Comment]
  Also acts on CoA derivatives of other bile acids. Taurine and 2-fluoro-beta-alanine can act as substrates, but more slowly [4]. The enzyme can also conjugate fatty acids to glycine and can act as a very-long-chain acyl-CoA thioesterase [7]. Bile-acid---amino-acid conjugates serve as detergents in the gastrointestinal tract, solubilizing long chain fatty acids, mono- and diglycerides, fat-soluble vitamins and cholesterol [4]. This is the second enzyme in a two-step process leading to the conjugation of bile acids with amino acids; the first step is the conversion of bile acids into their acyl-CoA thioesters, which is catalysed by EC 6.2.1.7, cholate---CoA ligase.

[Orthologs]
  bile acid-CoA:amino acid N-acyltransferase (BAAT, K00659): human BAAT

[History]
  EC 2.3.1.65 created 1983, modified 2005

[References]
  Czuba B and Vessey DA. Kinetic characterization of cholyl-CoA glycine-taurine N-acyltransferase from bovine liver. J Biol Chem 255:5296-9 (1980) PMID:7372637
  Jordan TW et al. Isoelectric focussing of soluble and particulate benzoyl-CoA and cholyl-CoA:amino acid N-acyltransferases from rat liver. Biochem Int 1:325-330 (1980)
  Vessey DA. The co-purification and common identity of cholyl CoA:glycine- and cholyl CoA:taurine-N-acyltransferase activities from bovine liver. J Biol Chem 254:2059-63 (1979) PMID:422567
  Johnson MR et al. Purification and characterization of bile acid-CoA:amino acid N-acyltransferase from human liver. J Biol Chem 266:10227-33 (1991) PMID:2037576
  Falany CN et al. Molecular cloning and expression of rat liver bile acid CoA ligase. J Lipid Res 43:2062-71 (2002) PMID:12454267
  He D et al. Rat liver bile acid CoA:amino acid N-acyltransferase: expression, characterization, and peroxisomal localization. J Lipid Res 44:2242-9 (2003) PMID:12951368
  O'Byrne J et al. The human bile acid-CoA:amino acid N-acyltransferase functions in the conjugation of fatty acids to glycine. J Biol Chem 278:34237-44 (2003) PMID:12810727
